# potassium voltage-gated channel Eag-related subfamily H member 7
KEGG ortholog K04910
Symbol: KCNH7, KV11.3

Functional classification:
- KEGG Orthology (KO) > Brite Hierarchies > Protein families: signaling and cellular processes > Ion channels
- Ion channels > Voltage-gated cation channels > Potassium channel, voltage-gated (Kv)

Genes in model organisms:
- Homo sapiens (human): KCNH7
- Mus musculus (house mouse): Kcnh7
- Rattus norvegicus (rat): Kcnh7
- Danio rerio (zebrafish): kcnh7a

Cross-references:
- GO: 0005249
- TC: 1.A.1.20.3

References:
- Ganetzky B et al. The eag family of K+ channels in Drosophila and mammals. Ann N Y Acad Sci 868:356-69 (1999) doi:10.1111/j.1749-6632.1999.tb11297.x
